Enzyme: separase
EC 3.4.22.49
Class: Hydrolases > Acting on peptide bonds (peptidases) > Cysteine endopeptidases
Also called: separin

## Reaction
  All bonds known to be hydrolysed by this endopeptidase have arginine in P1 and an acidic residue in P4. P6 is often occupied by an acidic residue or by an hydroxy-amino-acid residue, the phosphorylation of which enhances cleavage

## Comment
  In both budding yeast and human cells, cleavage of the cohesin subunit Scc1 by separase is required for sister chromatid separation in mitosis. Budding yeast separase is also known to cleave the Rec8 subunit of a meiotic cohesin complex and the kinetochore protein Slk19. Type example of peptidase family C50.

## Orthologs
  separase (ESP1, K02365): human ESPL1; budding yeast ESP1; Arabidopsis ESP

## History
  EC 3.4.22.49 created 2003

## References
  Waizenegger I et al. Regulation of human separase by securin binding and autocleavage. Curr Biol 12:1368-78 (2002) PMID:12194817
